Compound: Androstenediol
KEGG compound C04295
Also called: Androst-5-ene-3beta,17beta-diol; 3beta,17beta-Dihydroxyandrost-5-ene; 3beta,17beta-Dihydroxy-5-androstene

[Properties]
  Formula: C19H30O2
  Exact mass: 290.2246
  Mol weight: 290.44

[Reactions]
  Testosterone + H+ + NADH <=> Androstenediol + NAD+ (R02499, EC 1.1.1.145, 5.3.3.1)
  Androstenediol + NAD+ <=> Dehydroepiandrosterone + NADH + H+ (R03406, EC 1.1.1.51)
  Androstenediol + NADP+ <=> Dehydroepiandrosterone + NADPH + H+ (R03407, EC 1.1.1.51)

[Pathways]
  Steroid hormone biosynthesis (map00140)
  Metabolic pathways (map01100)
  Ovarian steroidogenesis (map04913)

[Classification]
  Compounds with biological roles > Steroids > 19-Carbon atoms > Androstane derivatives
  Lipids > ST  Sterol lipids > ST02 Steroids > ST0202 C19 steroids (androgens) and derivatives

[Comment]
  Same as: D00179

[Cross-references]
  CAS: 521-17-5
  PubChem: 6955
  ChEBI: 2710
  LIPIDMAPS: LMST02020005
  PDB-CCD: B81[PDBj]
  J-GLOBAL: J6.611G
